Artemether
Homo sapiens, Comparative Toxicogenomics Database, MeSH D000077549

Artemether affects the expression of mRNA alternative form:
- NR1I3 (PMID 24721719)

Interactions in context:
- [Artemether co-treated with NR1I3 protein alternative form] results in increased expression of CYP2B6 mRNA (PMID 31312845)
- Artemether binds to and results in increased activity of NR1I3 protein alternative form (PMID 31312845)
